Organism: Homo sapiens
Source: CollecTRI2
Regulator class: candidate transcription cofactor
Content: signed links from curated resources and from text mining of abstracts (ExTRI2); counts in brackets are statements of an increase or a decrease

Activated targets (26):
- CDH1 (cadherin 1): ExTRI2; PMID 31448674
- PDCD1LG2 (programmed cell death 1 ligand 2): ExTRI2; PMID 37507483
- STMN1 (stathmin 1): ExTRI2 (2 up, 0 down); PMID 19585652, 19258502
- CXCL10 (C-X-C motif chemokine ligand 10): ExTRI2; PMID 36646150
- DCTN6 (dynactin subunit 6): ExTRI2 (2 up, 0 down); PMID 21855647
- IL6 (interleukin 6): ExTRI2; PMID 36646150
- MYC (MYC proto-oncogene, bHLH transcription factor): ExTRI2 (8 up, 3 down); PMID 27780144, 24347226, 22926519, 30201002, 19219071, 19637194, 32935296, 23939805 and 3 more
- CTLA4 (cytotoxic T-lymphocyte associated protein 4): ExTRI2; PMID 37507483
- STAT3 (signal transducer and activator of transcription 3): ExTRI2; PMID 34363022
- CASP3 (caspase 3): ExTRI2 (2 up, 0 down); PMID 28653874, 30193944
- NUP62 (nucleoporin 62): ExTRI2; PMID 28653874
- TIGIT (T cell immunoreceptor with Ig and ITIM domains): ExTRI2; PMID 37507483
- EZH2 (enhancer of zeste 2 polycomb repressive complex 2 subunit): ExTRI2; PMID 36000567
- CDKN1B (cyclin dependent kinase inhibitor 1B): ExTRI2; PMID 23797733
- LAG3 (lymphocyte activating 3): ExTRI2; PMID 37507483
- MMP2 (matrix metallopeptidase 2): ExTRI2; PMID 32626933
- SERPINE1 (serpin family E member 1): ExTRI2; PMID 8611700
- PINK1 (PTEN induced kinase 1): ExTRI2; PMID 36232688
- FBXW7 (F-box and WD repeat domain containing 7): ExTRI2; PMID 34298040
- COL11A2 (collagen type XI alpha 2 chain): ExTRI2 (2 up, 0 down); PMID 28653874, 30193944
- IFI27 (interferon alpha inducible protein 27): ExTRI2; PMID 36646150
- IFI44 (interferon induced protein 44): ExTRI2; PMID 36646150
- BAX (BCL2 associated X, apoptosis regulator): ExTRI2 (2 up, 0 down); PMID 28653874, 30193944
- TPT1 (tumor protein, translationally-controlled 1): ExTRI2; PMID 25995247
- CCNA2 (cyclin A2): ExTRI2; PMID 32626933
- IFIT1 (interferon induced protein with tetratricopeptide repeats 1): ExTRI2; PMID 36646150

Repressed targets (33):
- ACACA (acetyl-CoA carboxylase alpha): ExTRI2; PMID 33232284
- ALDOB (aldolase, fructose-bisphosphate B): ExTRI2; PMID 30760861
- BCCIP (BRCA2 and CDKN1A interacting protein): ExTRI2; PMID 25995247
- BCL2 (BCL2 apoptosis regulator): ExTRI2; PMID 28653874
- BECN1 (beclin 1): ExTRI2; PMID 28653874
- BNIP3 (BCL2 interacting protein 3): ExTRI2; PMID 28653874
- BNIP3L (BCL2 interacting protein 3 like): ExTRI2; PMID 28653874
- CCNB1 (cyclin B1): ExTRI2; PMID 32626933
- CD274 (CD274 molecule): ExTRI2 (1 up, 3 down); PMID 31938049, 32754266, 37507483
- CDH2 (cadherin 2): ExTRI2; PMID 31448674
- CDK1 (cyclin dependent kinase 1): ExTRI2; PMID 32626933
- CDKN1A (cyclin dependent kinase inhibitor 1A): ExTRI2 (0 up, 2 down); PMID 25995247, 19637194, 21779003
- FASN (fatty acid synthase): ExTRI2; PMID 33232284
- HIF1A (hypoxia inducible factor 1 subunit alpha): ExTRI2 (0 up, 6 down); PMID 32439898, 28485159, 28653874, 28387640
- INS (insulin): ExTRI2; PMID 37161028
- LDHA (lactate dehydrogenase A): ExTRI2; PMID 28485159
- MAP1LC3A (microtubule associated protein 1 light chain 3 alpha): ExTRI2; PMID 28653874
- MMP7 (matrix metallopeptidase 7): ExTRI2; PMID 27780144
- NFKBIA (NFKB inhibitor alpha): ExTRI2; PMID 36646759
- NOTCH1 (notch receptor 1): ExTRI2; PMID 32041737
- NOX4 (NADPH oxidase 4): ExTRI2; PMID 30760861
- PCNA (proliferating cell nuclear antigen): ExTRI2; PMID 23797733
- PDK1 (pyruvate dehydrogenase kinase 1): ExTRI2; PMID 28485159
- PKLR (pyruvate kinase L/R): ExTRI2; PMID 34601133
- PKM (pyruvate kinase M1/2): ExTRI2; PMID 23453623
- PTGS2 (prostaglandin-endoperoxide synthase 2): ExTRI2; PMID 36232688
- SLC2A1 (solute carrier family 2 member 1): ExTRI2 (0 up, 2 down); PMID 28387640, 28485159, 30723389
- SNAI2 (snail family transcriptional repressor 2): ExTRI2 (0 up, 2 down); PMID 36915593
- SREBF1 (sterol regulatory element binding transcription factor 1): ExTRI2; PMID 33232284
- TIGAR (TP53 induced glycolysis regulatory phosphatase): ExTRI2; PMID 32927665
- TP53 (tumor protein p53): ExTRI2 (2 up, 2 down); PMID 25995247, 30008853, 36232688
- VEGFA (vascular endothelial growth factor A): ExTRI2 (1 up, 1 down); PMID 30779327, 28485159
- VIM (vimentin): ExTRI2; PMID 31448674

Targets with no sign in the literature, given a negative sign by the database's default rules (2):
- CCND1 (cyclin D1): ExTRI2; PMID 16609829
- CRB3 (crumbs cell polarity complex component 3): ExTRI2; PMID 38049890, 38155346

Regulator: FBP1 (fructose-bisphosphatase 1)
